# C1a-C2a:*-*:C1b-C2b; C1b-C2b:*-*:C1a+C1z-C2a+C1y; C1x-C2x:*-*:C8y+O7x-C2y+O2x; C1z-C1y:O1a-*:C1b+C7x+C8y-C2b+C1y+C1y; C7x-C1y:*-*:C1z+O6a+O7x-C1y+O2a+O2x; C8x-C1x:*-*:C8y+C8y-C1y+C1y; C8y-C1y:*-*:C1z+C8x+C8y-C1y+C1x+C2y; C8y-C1y:*-*:C8x+C8y+N4y-C1x+C8y+N1y; O6a-O2a:*-C1y:C7x-C1y
KEGG reaction class RC02195 (atom-type changes at the reaction centre, the different atoms and the matched atoms)

[Substrate-product pairs]
* Camptothecin / Deoxypumiloside

[Reactions]
* Deoxypumiloside <=> Camptothecin (R08490)
